Soni2018 - IL6 induced M2 Phenotype in Leishmania major infected macrophage (BioModels BIOMD0000000873) (part 1 of 2)

Organism: Leishmania
Publication: PMID 29128405
Annotated as: NCIT:C39127

IL-6 has been proposed to favor the development of Th2 responses and play an important role in the communication between cells of multicellular organisms. They are involved in the regulation of complex cellular processes such as proliferation, differentiation and act as key player during inflammation and immune response. Th2 cytokines play an immunoregulatory role in early infection. Literature says in mice infected with L. major, IL-6 may promote the development of both Th1 and Th2 responses. IL-4 is also considered to be the signature cytokine of Th-2 response. IL6 was initially characterized as a Th1 cytokine but later on it was proved to be a pleiotropic cytokine, secreted from different cell types including the macrophages. A major challenge is to understand how these complex non-linear processes are connected and regulated. Systems biology approaches may be used to tackle this challenge in an iterative process of quantitative mathematical analysis. In this study, we created an in silico model of IL6 mediated macrophage activation which suffers from an excessive impact of the negative feedback loop involving SOCS1. The strategy adopted in this framework may help to reduce the complexity of the leishmanial IL6 model analysis and also laydown various physiological or pathological conditions of IL6 signaling in future.

Compartments: membrane (size 1); CYTOSOL (size 1); NUCLEUS (size 1)

Species
- TLR2 [membrane]: symbol mwfaacd7f7_6aa9_4e6c_a7d8_281f2022ba2f; initial 1000; fixed; UniProt O60603 TLR2
- TLR6/1 [membrane]: symbol mwa244ea2a_3e41_473b_9ae7_d0db512fc366; initial 1000; fixed; UniProt Q9Y2C9 TLR6
- IL6-IL6R [membrane]: symbol mwb167e768_b778_4072_8798_3cf19e96d1d7; initial 1000; fixed; UniProt P08887 IL6R
- IL6R [membrane]: symbol mw9b410665_6c5e_4f37_a7f2_0cb0963b98b1; initial 100000; fixed; UniProt P08887 IL6R
- IL6 [membrane]: symbol mw56c26af9_9f4a_4f13_936a_94ae6364342b; initial 1000; fixed; UniProt P08887 IL6R
- LPG [membrane]: symbol mw763cffc8_c121_4004_afdb_97e9de9f0081; initial 1000; fixed
- IL6-IL6R-GP130 [membrane]: symbol mwf219928e_abba_4c09_9597_5d6910f7e4d9; initial 1000; UniProt P08887 IL6R
- IFN-g [membrane]: symbol mw85ae78ed_34f7_460c_b906_1f512a83810c; initial 200; fixed; UniProt P01579 IFNG
- IFN-gR [membrane]: symbol mw49322d55_ad63_4e7c_b1eb_42835c9b577a; initial 150; fixed; UniProt P01579 IFNG
- IFNg-IFNgR [membrane]: symbol mwd7270399_0429_4c85_920a_de2e0ae74440; initial 800; UniProt P01579 IFNG
- gp130 [membrane]: symbol mw5b252d78_9ab9_438c_8b81_2189b1f76357; initial 1000; fixed; UniProt Q87041 env
- TLR2/6-LPG [membrane]: symbol mw6339814d_af4c_4eee_9455_7e20795f6aeb; initial 900; UniProt Q9Y2C9 TLR6
- MyD88 [CYTOSOL]: symbol mwc42127ea_2b78_4381_b230_30e95cd5a9d6; initial 800; UniProt Q99836 MYD88
- IRAK1-IRAK4 [CYTOSOL]: symbol mw4fd8b902_e2a2_4910_899c_2a7d3425e0e0; initial 700; UniProt P51617 IRAK1
- TRAF6 [CYTOSOL]: symbol mwf06c0537_577b_4f13_a9a3_521f9d2217fb; initial 600; UniProt Q12933 TRAF2
- TAK1-TAB1/2 [CYTOSOL]: symbol mwbba20281_3d8b_48c3_8e13_dee78e87dfb8; initial 500; UniProt Q9V3Q6 Tak1
- IKKbeta [CYTOSOL]: symbol mw78198c86_4b16_4117_8592_6a95c3953126; initial 400; UniProt Q9VEZ5 IKKbeta
- NFkB [CYTOSOL]: symbol mw7938fab7_d0c6_497b_8fb6_75922fcc19d5; initial 300; UniProt O64645 SOC1
- IL6 [CYTOSOL]: symbol mw8675a533_92fb_4fbf_b747_7bca05c5841c; initial 100; UniProt P08887 IL6R
- STAT3.P [CYTOSOL]: symbol mw869055b5_5d27_4f4a_a390_b3fa48d6780e; initial 90000; GeneID 5416611
- STAT1.P [CYTOSOL]: symbol mwd5f166e6_df0a_45bf_b662_e87b91b79a27; initial 0; GeneID 5416611
- JAK1/2 [CYTOSOL]: symbol mwce6e4efd_3187_4379_ad47_104c95e0eb3b; initial 2000; fixed; UniProt P23458 JAK1
- 2.STAT1 [CYTOSOL]: symbol mw9275f30d_c42b_459c_91c5_67b7e08b6486; initial 0; UniProt P42224 STAT1
- 2.STAT3 [CYTOSOL]: symbol mwc84af692_e3fc_4ede_99b6_b0cce3729bf7; initial 80000; UniProt P42224 STAT1
- JAK2/1 [CYTOSOL]: symbol mw57b4236e_c789_4799_a4f9_a03437a5593a; initial 2000; fixed; UniProt P23458 JAK1
- SOCS1 [CYTOSOL]: symbol mwacd53f34_4935_4b6a_8267_024f0d966c8c; initial 10000; UniProt O64645 SOC1
- TLP2 [CYTOSOL]: symbol mwf26f605f_29e9_4454_834c_7b3edab4bbc2; initial 200; UniProt B3EWE5
- MKK1/2 [CYTOSOL]: symbol mw10b15557_55f5_4525_b19d_161b056f5791; initial 250; UniProt A0A061RQ89
- ERK1/ERK2 [CYTOSOL]: symbol mw6f8ce639_1c28_444f_b6e6_30ff06ab0d6e; initial 100; fixed; UniProt Q4QAU2
- JAK2 [CYTOSOL]: symbol mw7f261959_39d2_4e8b_92b6_4466c2504544; initial 15000; fixed; UniProt P23458 JAK1
- STAT1 [CYTOSOL]: symbol mwb9a40fab_a7c9_4984_805f_045fefc4ff32; initial 100; GeneID 5416611
- STAT3 [CYTOSOL]: symbol mw58370246_a992_4253_8029_12fbb07a417d; initial 20000; GeneID 5416611
- NFkB [NUCLEUS]: symbol mwba110304_bd9a_4fd0_9b4c_b8bfc975e30b; initial 200; UniProt O64645 SOC1
- IL6 [NUCLEUS]: symbol mw5607cee0_ee75_4065_9368_d07c3abbe18b; initial 250; UniProt P08887 IL6R
- 2.STAT1 [NUCLEUS]: symbol mwbe46ba92_97de_4cc4_970d_2dec54671573; initial 0; UniProt P42224 STAT1
- 2.STAT3 [NUCLEUS]: symbol mw55b6f083_2b28_4a1a_ab90_82a751525d72; initial 9000; UniProt P42224 STAT1
- SOCS3 [NUCLEUS]: symbol mwe3af2471_5087_4796_982a_56fad9a9a972; initial 0; UniProt O64645 SOC1
- STAT1 [NUCLEUS]: symbol mw364ca1a4_fc56_4138_8031_16341ac865de; initial 100; GeneID 5416611
- STAT3 [NUCLEUS]: symbol mw4fc13b75_10cc_41fb_b9f8_1ce95fccae73; initial 100; GeneID 5416611
- SOCS1 [NUCLEUS]: symbol mw3d58864c_79c7_4ff2_98fe_1a85b2ccc43d; initial 50000; UniProt O64645 SOC1
- iNOS [NUCLEUS]: symbol mw6949b379_107d_4822_b13e_680a491d2425; initial 0; UniProt P35228 NOS2
- AIF [NUCLEUS]: symbol mwcbadb505_1cfb_4903_9975_0e53de2ba877; initial 0; UniProt Q9BRQ8 AIFM2

Reactions
1. reaction_3: MyD88 [CYTOSOL] => IRAK1-IRAK4 [CYTOSOL]
   rate = mwfef402b9_4b7e_4fbd_bba2_ff8998ab0b22 * Function_for_reaction_3(mw0930c7cf_99a6_4a20_a33d_02fd90e424bb, mwc42127ea_2b78_4381_b230_30e95cd5a9d6, mwfef402b9_4b7e_4fbd_bba2_ff8998ab0b22)
   with mw0930c7cf_99a6_4a20_a33d_02fd90e424bb = 0.24
2. reaction_4: IRAK1-IRAK4 [CYTOSOL] => TRAF6 [CYTOSOL]
   rate = mwfef402b9_4b7e_4fbd_bba2_ff8998ab0b22 * Function_for_reaction_4(mw4fd8b902_e2a2_4910_899c_2a7d3425e0e0, mw5b78650d_d92f_4602_bbe9_66d900ff312e, mwfef402b9_4b7e_4fbd_bba2_ff8998ab0b22)
   with mw5b78650d_d92f_4602_bbe9_66d900ff312e = 0.22
3. reaction_5: TRAF6 [CYTOSOL] => TAK1-TAB1/2 [CYTOSOL]
   rate = mwfef402b9_4b7e_4fbd_bba2_ff8998ab0b22 * Function_for_reaction_5(mwec4950e3_ecf8_4077_9cd1_b70818e911b9, mwf06c0537_577b_4f13_a9a3_521f9d2217fb, mwfef402b9_4b7e_4fbd_bba2_ff8998ab0b22)
   with mwec4950e3_ecf8_4077_9cd1_b70818e911b9 = 0.19
4. reaction_6: TAK1-TAB1/2 [CYTOSOL] => IKKbeta [CYTOSOL]
   rate = mwfef402b9_4b7e_4fbd_bba2_ff8998ab0b22 * Function_for_reaction_6(mw9c4a9937_faff_4853_8a76_d17a084948d9, mwbba20281_3d8b_48c3_8e13_dee78e87dfb8, mwfef402b9_4b7e_4fbd_bba2_ff8998ab0b22)
   with mw9c4a9937_faff_4853_8a76_d17a084948d9 = 0.16
5. reaction_7: IKKbeta [CYTOSOL] => NFkB [CYTOSOL]
   rate = mwfef402b9_4b7e_4fbd_bba2_ff8998ab0b22 * Function_for_reaction_7(mw78198c86_4b16_4117_8592_6a95c3953126, mwb8d480f9_5783_4feb_aaf1_2f861b09e009, mwfef402b9_4b7e_4fbd_bba2_ff8998ab0b22)
   with mwb8d480f9_5783_4feb_aaf1_2f861b09e009 = 0.14
6. reaction_10: IL6 [NUCLEUS] => IL6 [CYTOSOL]
   rate = Function_for_reaction_10(mw5607cee0_ee75_4065_9368_d07c3abbe18b, mw58dfe861_b815_48b4_89e9_6f71cccb561e, mwdfcbcdb1_3058_4a8b_9166_5b5e144c52c9)
   with mw58dfe861_b815_48b4_89e9_6f71cccb561e = 0.095
7. reaction_11: IL6 [CYTOSOL] => IL6 [membrane]
   rate = Function_for_reaction_11(mw8675a533_92fb_4fbf_b747_7bca05c5841c, mwdf0efe39_4f88_4fc1_930b_55865b8d52f0, mwfef402b9_4b7e_4fbd_bba2_ff8998ab0b22)
   with mwdf0efe39_4f88_4fc1_930b_55865b8d52f0 = 0.08
8. reaction_13: IL6-IL6R [membrane] + gp130 [membrane] => IL6-IL6R-GP130 [membrane]
   rate = mw664a2e7f_0c35_423c_ac5d_34090e629a69 * Function_for_reaction_13(mw4594ab28_d538_4a72_875a_d878e907020d, mw5b252d78_9ab9_438c_8b81_2189b1f76357, mw664a2e7f_0c35_423c_ac5d_34090e629a69, mwb167e768_b778_4072_8798_3cf19e96d1d7)
   with mw4594ab28_d538_4a72_875a_d878e907020d = 1e-15
9. reaction_12: IL6R [membrane] + IL6 [membrane] => IL6-IL6R [membrane]
   rate = mw664a2e7f_0c35_423c_ac5d_34090e629a69 * Function_for_reaction_12(mw56c26af9_9f4a_4f13_936a_94ae6364342b, mw664a2e7f_0c35_423c_ac5d_34090e629a69, mw7b7a1d20_f258_4e3d_9234_62db60126326, mw9b410665_6c5e_4f37_a7f2_0cb0963b98b1)
   with mw7b7a1d20_f258_4e3d_9234_62db60126326 = 6e-05
10. reaction_15a: JAK1/2 [CYTOSOL] + STAT3 [CYTOSOL] => STAT3.P [CYTOSOL]
   rate = mwfef402b9_4b7e_4fbd_bba2_ff8998ab0b22 * Function_for_reaction_15a(mw58370246_a992_4253_8029_12fbb07a417d, mw5ea6c681_bf85_4ac5_9aac_536087a97950, mw65a608c7_1026_4108_bb3d_f3358430aaf2, mwfef402b9_4b7e_4fbd_bba2_ff8998ab0b22)
   with mw5ea6c681_bf85_4ac5_9aac_536087a97950 = 1, mw65a608c7_1026_4108_bb3d_f3358430aaf2 = 1
11. reaction_14a: IL6-IL6R-GP130 [membrane] => JAK1/2 [CYTOSOL]
   rate = Function_for_reaction_14a(mw106608bc_52fb_40e5_babb_cbb58aaaeed4, mw664a2e7f_0c35_423c_ac5d_34090e629a69, mwf219928e_abba_4c09_9597_5d6910f7e4d9)
   with mw106608bc_52fb_40e5_babb_cbb58aaaeed4 = 0.24
12. reaction_8: NFkB [CYTOSOL] => NFkB [NUCLEUS]
   rate = Function_for_reaction_8(mw7938fab7_d0c6_497b_8fb6_75922fcc19d5, mwe0f7b31e_2efc_481e_90d0_e86c3b8d0be4, mwfef402b9_4b7e_4fbd_bba2_ff8998ab0b22)
   with mwe0f7b31e_2efc_481e_90d0_e86c3b8d0be4 = 0.125
13. reaction_9: NFkB [NUCLEUS] => IL6 [NUCLEUS] + STAT1 [NUCLEUS] + STAT3 [NUCLEUS]
   rate = mwdfcbcdb1_3058_4a8b_9166_5b5e144c52c9 * Function_for_reaction_9(mw1981fa4d_c122_41a6_8c85_55a49d408c00, mw340bc412_34ab_498a_bd42_47dd6cf025bd, mw6cf7ac60_5bab_4b73_bb47_dc064486f000, mwba110304_bd9a_4fd0_9b4c_b8bfc975e30b, mwdfcbcdb1_3058_4a8b_9166_5b5e144c52c9)
   with mw1981fa4d_c122_41a6_8c85_55a49d408c00 = 400, mw340bc412_34ab_498a_bd42_47dd6cf025bd = 1, mw6cf7ac60_5bab_4b73_bb47_dc064486f000 = 2000
14. reaction_19: STAT1.P [CYTOSOL] => 2.STAT1 [CYTOSOL]
   rate = mwfef402b9_4b7e_4fbd_bba2_ff8998ab0b22 * Function_for_reaction_19(mw87e9394c_7eef_4271_85bc_d1b0a96db1f2, mwd5f166e6_df0a_45bf_b662_e87b91b79a27, mwfef402b9_4b7e_4fbd_bba2_ff8998ab0b22)
   with mw87e9394c_7eef_4271_85bc_d1b0a96db1f2 = 0
15. reaction_20: 2.STAT1 [CYTOSOL] => 2.STAT1 [NUCLEUS]
   rate = Function_for_reaction_20(mw9275f30d_c42b_459c_91c5_67b7e08b6486, mwd84cf612_edaf_4dd9_9abd_003cc0569864, mwfef402b9_4b7e_4fbd_bba2_ff8998ab0b22)
   with mwd84cf612_edaf_4dd9_9abd_003cc0569864 = 0
16. reaction_21: 2.STAT1 [NUCLEUS] => SOCS1 [NUCLEUS]
   rate = mwdfcbcdb1_3058_4a8b_9166_5b5e144c52c9 * Function_for_reaction_21(mw051e0a03_1d45_448b_be4a_9d489e1b3ff9, mw322ca6ab_81cf_4f6c_835e_48bb5f8b11de, mwbe46ba92_97de_4cc4_970d_2dec54671573, mwdfcbcdb1_3058_4a8b_9166_5b5e144c52c9, mwf9b630f8_c8a5_4fd0_bef1_92819b1257d2)
   with mw051e0a03_1d45_448b_be4a_9d489e1b3ff9 = 0, mw322ca6ab_81cf_4f6c_835e_48bb5f8b11de = 0, mwf9b630f8_c8a5_4fd0_bef1_92819b1257d2 = 0
17. reaction_16: STAT3.P [CYTOSOL] => 2.STAT3 [CYTOSOL]
   rate = mwfef402b9_4b7e_4fbd_bba2_ff8998ab0b22 * Function_for_reaction_16(mw869055b5_5d27_4f4a_a390_b3fa48d6780e, mwe479dc91_2774_4239_8212_60a330a84a76, mwfef402b9_4b7e_4fbd_bba2_ff8998ab0b22)
   with mwe479dc91_2774_4239_8212_60a330a84a76 = 0.86
18. reaction_17: 2.STAT3 [CYTOSOL] => 2.STAT3 [NUCLEUS]
   rate = Function_for_reaction_17(mwc84af692_e3fc_4ede_99b6_b0cce3729bf7, mwf5ba0e23_9a0b_4bf6_b0ea_9fbc91843b5c, mwfef402b9_4b7e_4fbd_bba2_ff8998ab0b22)
   with mwf5ba0e23_9a0b_4bf6_b0ea_9fbc91843b5c = 0.1
19. reaction_18: 2.STAT3 [NUCLEUS] => AIF [NUCLEUS]
   rate = mwdfcbcdb1_3058_4a8b_9166_5b5e144c52c9 * Function_for_reaction_18(mw3bf6abba_fc8d_4254_bc9c_037ec64d3e12, mw4c1174b0_1cba_4d7c_bedb_c29d9f65c10c, mw55b6f083_2b28_4a1a_ab90_82a751525d72, mw85474b5d_1b19_4388_bcee_098fbb23f2e0, mwdfcbcdb1_3058_4a8b_9166_5b5e144c52c9)
   with mw3bf6abba_fc8d_4254_bc9c_037ec64d3e12 = 1000, mw4c1174b0_1cba_4d7c_bedb_c29d9f65c10c = 1, mw85474b5d_1b19_4388_bcee_098fbb23f2e0 = 700
20. reaction_14b: IL6-IL6R-GP130 [membrane] => JAK2/1 [CYTOSOL]
   rate = Function_for_reaction_14b(mw664a2e7f_0c35_423c_ac5d_34090e629a69, mwd01d5494_fdcd_494e_8652_87201fa5b291, mwf219928e_abba_4c09_9597_5d6910f7e4d9)
   with mwd01d5494_fdcd_494e_8652_87201fa5b291 = 0.002
21. reaction_15b: JAK2/1 [CYTOSOL] + STAT1 [CYTOSOL] => STAT1.P [CYTOSOL]
   rate = mwfef402b9_4b7e_4fbd_bba2_ff8998ab0b22 * Function_for_reaction_15b(mw7ff2e94a_ac19_47ed_9127_14d385a1e544, mwb9a40fab_a7c9_4984_805f_045fefc4ff32, mwf8062aeb_69d6_416b_b877_9687ef6fbc80, mwfef402b9_4b7e_4fbd_bba2_ff8998ab0b22)
   with mw7ff2e94a_ac19_47ed_9127_14d385a1e544 = 1, mwf8062aeb_69d6_416b_b877_9687ef6fbc80 = 1
22. reaction_22: SOCS1 [NUCLEUS] => SOCS1 [CYTOSOL]
   rate = Function_for_reaction_22(mw3d58864c_79c7_4ff2_98fe_1a85b2ccc43d, mw5805aaa6_5a0a_495b_a21b_16e6ba6f39bc, mwdfcbcdb1_3058_4a8b_9166_5b5e144c52c9)
   with mw5805aaa6_5a0a_495b_a21b_16e6ba6f39bc = 0.3
23. reaction_23: SOCS1 [CYTOSOL] + JAK2/1 [CYTOSOL] => JAK2/1 [CYTOSOL] + SOCS1 [CYTOSOL]
   rate = mwfef402b9_4b7e_4fbd_bba2_ff8998ab0b22 * Function_for_reaction_23(mw57b4236e_c789_4799_a4f9_a03437a5593a, mw658feef9_67a1_431f_95fa_7358c6b294d2, mw8d03d46b_3832_4fe6_8a6b_467ef38af206, mwacd53f34_4935_4b6a_8267_024f0d966c8c, mwf50b6519_aaf9_4cb0_a651_d5a3159d7390, mwfef402b9_4b7e_4fbd_bba2_ff8998ab0b22)
   with mw658feef9_67a1_431f_95fa_7358c6b294d2 = 1e-15, mw8d03d46b_3832_4fe6_8a6b_467ef38af206 = 10, mwf50b6519_aaf9_4cb0_a651_d5a3159d7390 = 10
24. reaction_28: STAT1 [NUCLEUS] => STAT1 [CYTOSOL]
   rate = Function_for_reaction_28(mw364ca1a4_fc56_4138_8031_16341ac865de, mw5b67154e_1851_4ba0_9491_7a14b2064c42, mwdfcbcdb1_3058_4a8b_9166_5b5e144c52c9)
   with mw5b67154e_1851_4ba0_9491_7a14b2064c42 = 0.06
25. reaction_24: IKKbeta [CYTOSOL] => TLP2 [CYTOSOL]
   rate = mwfef402b9_4b7e_4fbd_bba2_ff8998ab0b22 * Function_for_reaction_24(mw202bb744_d70a_4cf2_b2db_0d9d360bdfb5, mw78198c86_4b16_4117_8592_6a95c3953126, mwfef402b9_4b7e_4fbd_bba2_ff8998ab0b22)
   with mw202bb744_d70a_4cf2_b2db_0d9d360bdfb5 = 0.1
26. reaction_25: TLP2 [CYTOSOL] => MKK1/2 [CYTOSOL]
   rate = mwfef402b9_4b7e_4fbd_bba2_ff8998ab0b22 * Function_for_reaction_25(mw3288f227_0208_435a_a41c_b1778f50008c, mwf26f605f_29e9_4454_834c_7b3edab4bbc2, mwfef402b9_4b7e_4fbd_bba2_ff8998ab0b22)
   with mw3288f227_0208_435a_a41c_b1778f50008c = 0.09
27. reaction_26: MKK1/2 [CYTOSOL] => ERK1/ERK2 [CYTOSOL]
   rate = mwfef402b9_4b7e_4fbd_bba2_ff8998ab0b22 * Function_for_reaction_26(mw10b15557_55f5_4525_b19d_161b056f5791, mwe250484c_acc9_4453_9eb6_49cda54b2f1e, mwfef402b9_4b7e_4fbd_bba2_ff8998ab0b22)
   with mwe250484c_acc9_4453_9eb6_49cda54b2f1e = 0.3
28. reaction_27: ERK1/ERK2 [CYTOSOL] + STAT3 [CYTOSOL] => STAT3.P [CYTOSOL]
   rate = mwfef402b9_4b7e_4fbd_bba2_ff8998ab0b22 * Function_for_reaction_27(mw2ba0a425_a224_4fa1_affc_bcc206027a3e, mw58370246_a992_4253_8029_12fbb07a417d, mw8f586bdf_8d42_49c1_807a_670a1c49cbd9, mwfef402b9_4b7e_4fbd_bba2_ff8998ab0b22)
   with mw2ba0a425_a224_4fa1_affc_bcc206027a3e = 1, mw8f586bdf_8d42_49c1_807a_670a1c49cbd9 = 1
29. reaction_34: STAT3 [NUCLEUS] => STAT3 [CYTOSOL]
   rate = Function_for_reaction_34(mw4fc13b75_10cc_41fb_b9f8_1ce95fccae73, mwdfcbcdb1_3058_4a8b_9166_5b5e144c52c9, mwe808b2da_9ed2_421e_a8d9_3c3534d42ee0)
   with mwe808b2da_9ed2_421e_a8d9_3c3534d42ee0 = 0.2
30. reaction_29: IFN-g [membrane] + IFN-gR [membrane] => IFNg-IFNgR [membrane]
   rate = mw664a2e7f_0c35_423c_ac5d_34090e629a69 * Function_for_reaction_29(mw49322d55_ad63_4e7c_b1eb_42835c9b577a, mw664a2e7f_0c35_423c_ac5d_34090e629a69, mw7246cef3_7a78_43b0_acb7_21533c394daa, mw85ae78ed_34f7_460c_b906_1f512a83810c)
   with mw7246cef3_7a78_43b0_acb7_21533c394daa = 0.001
31. reaction_30: IFNg-IFNgR [membrane] => JAK2 [CYTOSOL]
   rate = Function_for_reaction_30(mw2081c907_9d37_48a0_8581_8b8f3d5f7148, mw664a2e7f_0c35_423c_ac5d_34090e629a69, mwd7270399_0429_4c85_920a_de2e0ae74440)
   with mw2081c907_9d37_48a0_8581_8b8f3d5f7148 = 0.1
32. reaction_31: JAK2 [CYTOSOL] => STAT1.P [CYTOSOL]
   rate = mwfef402b9_4b7e_4fbd_bba2_ff8998ab0b22 * Function_for_reaction_31(mw7f261959_39d2_4e8b_92b6_4466c2504544, mw91a51f27_e4be_41a6_a967_b6a63c909652, mwd7b0f9fb_1180_47bb_b8c0_be2f89aa1c59, mwfef402b9_4b7e_4fbd_bba2_ff8998ab0b22)
   with mw91a51f27_e4be_41a6_a967_b6a63c909652 = 1, mwd7b0f9fb_1180_47bb_b8c0_be2f89aa1c59 = 1
33. reaction_32: SOCS1 [CYTOSOL] + JAK2 [CYTOSOL] => JAK2 [CYTOSOL] + SOCS1 [CYTOSOL]
   rate = mwfef402b9_4b7e_4fbd_bba2_ff8998ab0b22 * Function_for_reaction_32(mw2a60d98a_bc06_4e05_b965_c920da8987dc, mw3c07a768_8e7a_49bb_8a1d_fdc92192f92b, mw7f261959_39d2_4e8b_92b6_4466c2504544, mw9704b67a_2c16_4ac7_a311_2096ab426758, mwacd53f34_4935_4b6a_8267_024f0d966c8c, mwfef402b9_4b7e_4fbd_bba2_ff8998ab0b22)
   with mw2a60d98a_bc06_4e05_b965_c920da8987dc = 10, mw3c07a768_8e7a_49bb_8a1d_fdc92192f92b = 1e-15, mw9704b67a_2c16_4ac7_a311_2096ab426758 = 10
34. reaction_33: 2.STAT1 [NUCLEUS] => iNOS [NUCLEUS]
   rate = mwdfcbcdb1_3058_4a8b_9166_5b5e144c52c9 * Function_for_reaction_33(mw9ca6d980_6fbd_4207_9f2c_c05e2b5b0502, mwbe46ba92_97de_4cc4_970d_2dec54671573, mwcffa9e49_67c6_4908_9314_6c16030c8989, mwdfcbcdb1_3058_4a8b_9166_5b5e144c52c9, mwf32cef57_32ba_4c0f_bbaf_bbc90af4a8aa)
   with mw9ca6d980_6fbd_4207_9f2c_c05e2b5b0502 = 0, mwcffa9e49_67c6_4908_9314_6c16030c8989 = 0, mwf32cef57_32ba_4c0f_bbaf_bbc90af4a8aa = 0
35. reaction_35: 2.STAT3 [NUCLEUS] => SOCS3 [NUCLEUS]
   rate = mwdfcbcdb1_3058_4a8b_9166_5b5e144c52c9 * Function_for_reaction_35(mw287bd1ba_fbc1_43a0_94ab_38a6336bbebb, mw2db26dbd_dda3_4770_b923_d2725a80ccba, mw55b6f083_2b28_4a1a_ab90_82a751525d72, mwb86b112e_674a_4e98_8ca4_3d0273a134d4, mwdfcbcdb1_3058_4a8b_9166_5b5e144c52c9)
   with mw287bd1ba_fbc1_43a0_94ab_38a6336bbebb = 10, mw2db26dbd_dda3_4770_b923_d2725a80ccba = 1, mwb86b112e_674a_4e98_8ca4_3d0273a134d4 = 10